anti-sigma factor MucA (mucA, PA0763)

Organism: Pseudomonas aeruginosa PAO1
Location: Cytoplasmic Membrane
General function: regulation of polysaccharide biosynthetic process
Specific function: sigma factor antagonist activity